cellulose biosynthesis

Organism: Synechococcus elongatus PCC 7942
Source: SynelCyc 26.5

Identifier: PWY-1001
Pathway class: Primary Cell Wall; Polysaccharide Biosynthesis; Secondary Cell Wall

Reaction steps:
1. UDP-α-D-glucose + cellulose => cellulose + UDP (EC 2.4.1.12; CELLULOSE-SYNTHASE-UDP-FORMING-RXN)
   enzyme: Cellulose synthase (UDP-forming), encoded by bcsA3 (SYNPCC7942_2151), bcsA1 (SYNPCC7942_0466), bcsA2 (SYNPCC7942_1398); located in membrane

Genes (3): bcsA3, bcsA1, bcsA2
